# TRAF6 oligomer complex (TNF receptor-associated factor 6, TRAF6, UniProt Q9Y4K3)

Organism: Homo sapiens
EC: 2.3.2.27

## Function
E3 ubiquitin ligase that, together with UBE2N and UBE2V1, mediates the synthesis of 'Lys-63'-linked-polyubiquitin chains conjugated to proteins, such as IKBKG, IRAK1, AKT1 and AKT2. Also mediates ubiquitination of free/unanchored polyubiquitin chain that leads to MAP3K7 activation. Leads to the activation of NF-kappa-B and JUN. May be essential for the formation of functional osteoclasts. Seems to also play a role in dendritic cells (DCs) maturation and/or activation. Represses c-Myb-mediated transactivation, in B-lymphocytes. Adapter protein that seems to play a role in signal transduction initiated via TNF receptor, IL-1 receptor and IL-17 receptor. Regulates osteoclast differentiation by mediating the activation of adapter protein complex 1 (AP-1) and NF-kappa-B, in response to RANK-L stimulation. Together with MAP3K8, mediates CD40 signals that activate ERK in B-cells and macrophages, and thus may play a role in the regulation of immunoglobulin production.